protein-histidine N-methyltransferase
EC 2.1.1.85
Class: Transferases > Transferring one-carbon groups > Methyltransferases
Systematic name: S-adenosyl-L-methionine:protein-L-histidine N-tele-methyltransferase
Also called: protein methylase IV; protein (histidine) methyltransferase; actin-specific histidine methyltransferase; S-adenosyl methionine:protein-histidine N-methyltransferase

Reaction:
S-adenosyl-L-methionine + protein L-histidine = S-adenosyl-L-homocysteine + protein Ntau-methyl-L-histidine

Reactions in KEGG:
S-Adenosyl-L-methionine + Protein histidine <=> S-Adenosyl-L-homocysteine + Protein N(tau)-methyl-L-histidine (R02627)

Substrates:
S-adenosyl-L-methionine; protein L-histidine

Products:
S-adenosyl-L-homocysteine; protein Ntau-methyl-L-histidine

Comment:
Highly specific for histidine residues, for example, in actin.

Orthologs:
protein-histidine N-methyltransferase (METTL18, K28785): human METTL18; Arabidopsis AT4G14000
protein-histidine N-methyltransferase (SETD3, K19199): human SETD3; Arabidopsis AT2G18850
protein-histidine N-methyltransferase (HPM1, K18803): budding yeast HPM1
protein-histidine N-methyltransferase (NHMT, K28673)

History:
EC 2.1.1.85 created 1989

References:
Vijayasarathy C and Rao BS. Partial purification and characterisation of S-adenosylmethionine:protein-histidine N-methyltransferase from rabbit skeletal muscle. Biochim Biophys Acta 923:156-65 (1987) PMID:3801515
